Doxorubicin (part 4 of 10)
Mus musculus, Comparative Toxicogenomics Database, MeSH D004317

- FNDC5 protein inhibits the reaction [Doxorubicin results in decreased expression of HMOX1 mRNA] (PMID 37499777)
- FNDC5 protein inhibits the reaction [Doxorubicin results in decreased expression of NQO1 mRNA] (PMID 37499777)
- Lovastatin inhibits the reaction [Doxorubicin results in increased expression of FOS mRNA] (PMID 22712078)
- [[MT1 protein co-treated with MT2 protein] affects the susceptibility to Doxorubicin] which affects the expression of FOS mRNA (PMID 21040762)
- 5-amino-7-(cyclohexylamino)-1-ethyl-6-fluoro-4-oxo-1,4-dihydroquinoline-3-carboxylic acid inhibits the reaction [Doxorubicin results in increased phosphorylation of FOXO1 protein] (PMID 32075913)
- 6-chloro-2,3,4,9-tetrahydro-1H-carbazole-1-carboxamide inhibits the reaction [Resveratrol inhibits the reaction [Doxorubicin results in increased acetylation of FOXO1 protein]] (PMID 25665036)
- Resveratrol inhibits the reaction [Doxorubicin results in increased acetylation of FOXO1 protein] (PMID 25665036)
- sirtinol inhibits the reaction [Resveratrol inhibits the reaction [Doxorubicin results in increased acetylation of FOXO1 protein]] (PMID 25665036)
- Gallic Acid inhibits the reaction [Doxorubicin results in decreased phosphorylation of FOXO3 protein] (PMID 36572231)
- [Dexrazoxane co-treated with Doxorubicin] results in decreased expression of FSTL3 protein (PMID 30517846)
- Doxorubicin promotes the reaction [FTH1 protein binds to NCOA4 protein] (PMID 38984448)
- HIPK2 protein promotes the reaction [Doxorubicin results in increased expression of FTH1 mRNA] (PMID 20980392)
- protosappanin A inhibits the reaction [Doxorubicin promotes the reaction [FTH1 protein binds to NCOA4 protein]] (PMID 38984448)
- protosappanin A inhibits the reaction [Doxorubicin results in decreased expression of FTH1 mRNA] (PMID 38984448)
- protosappanin A inhibits the reaction [Doxorubicin results in decreased expression of FTH1 protein] (PMID 38984448)
- protosappanin A inhibits the reaction [Doxorubicin results in increased degradation of FTH1 protein] (PMID 38984448)
- sodium nitrate inhibits the reaction [Doxorubicin results in decreased expression of FTH1 protein] (PMID 21251210)
- [Doxorubicin co-treated with Folic Acid] results in increased expression of G2E3 mRNA (PMID 28608983)
- [Docetaxel co-treated with Doxorubicin] results in increased expression of GAPDH protein (PMID 20457137)
- 2-(2-amino-3-methoxyphenyl)-4H-1-benzopyran-4-one inhibits the reaction [HGF protein inhibits the reaction [Doxorubicin results in decreased expression of GATA4 protein]] (PMID 16109756, 18083897)
- Bosentan inhibits the reaction [Doxorubicin results in decreased expression of GATA4 mRNA] (PMID 17974986)
- Bosentan inhibits the reaction [Doxorubicin results in decreased expression of GATA4 protein] (PMID 17974986)
- Carbon Monoxide inhibits the reaction [Doxorubicin results in decreased activity of GATA4 protein] (PMID 18037988)
- HGF protein inhibits the reaction [Doxorubicin results in decreased expression of GATA4 protein] (PMID 16109756, 18083897)
- Tadalafil inhibits the reaction [Doxorubicin results in decreased expression of GATA4 protein] (PMID 20543097)
- TLR4 protein affects the reaction [Doxorubicin results in decreased expression of GATA4 protein] (PMID 18321777)
- [[MT1 protein co-treated with MT2 protein] affects the susceptibility to Doxorubicin] which affects the expression of GBP6 mRNA (PMID 21040762)
- [Doxorubicin co-treated with Dexrazoxane] results in increased expression of GCDH mRNA (PMID 26873546)
- GCLM gene mutant form results in increased metabolism of Doxorubicin (PMID 25446851)
- [GCLM gene mutant form results in increased metabolism of Doxorubicin] which results in increased abundance of adriamycinol (PMID 25446851)
- [Doxorubicin co-treated with Dexrazoxane] results in decreased expression of GIMAP3 mRNA (PMID 26873546)
- GLO1 protein results in decreased susceptibility to [Indomethacin co-treated with Doxorubicin] (PMID 17243824)
- [Indomethacin results in decreased activity of GLO1 protein] which results in increased susceptibility to Doxorubicin (PMID 17243824)
- 3,3'-diindolylmethane inhibits the reaction [Doxorubicin results in increased activity of GOT1 protein] (PMID 38327044)
- Metformin inhibits the reaction [Doxorubicin results in increased activity of GOT1 protein] (PMID 38364893)
- sodium nitrate inhibits the reaction [Doxorubicin results in increased expression of GOT1 protein] (PMID 21251210)
- [Doxorubicin co-treated with Dexrazoxane] results in increased expression of GPAM mRNA (PMID 26873546)
- 3,3'-diindolylmethane inhibits the reaction [Doxorubicin results in increased activity of GPT protein] (PMID 38327044)
- beta-lapachone inhibits the reaction [Doxorubicin results in increased expression of GPT protein] (PMID 37867446)
- [Doxorubicin co-treated with Hesperidin] results in decreased activity of GPT protein (PMID 29481770)
- Metformin inhibits the reaction [Doxorubicin results in increased activity of GPT protein] (PMID 38364893)
- Metformin inhibits the reaction [Doxorubicin results in increased secretion of GPT protein] (PMID 38364893)
- naringin inhibits the reaction [Doxorubicin results in increased expression of GPT protein] (PMID 36811345)
- Silymarin inhibits the reaction [Doxorubicin results in increased expression of GPT protein] (PMID 36811345)
- GPX1 protein affects the susceptibility to Doxorubicin (PMID 16781452)
- Lovastatin inhibits the reaction [Doxorubicin results in increased expression of GPX1 mRNA] (PMID 28710503)
- [Luteolin co-treated with 4(G)-alpha-glucopyranosyl-rutin] inhibits the reaction [Doxorubicin results in decreased activity of GPX1 protein] (PMID 9242351)
- MT1 affects the reaction [Doxorubicin results in decreased expression of GPX1 protein] (PMID 21463615)
- MT2 affects the reaction [Doxorubicin results in decreased expression of GPX1 protein] (PMID 21463615)
- NSC 23766 inhibits the reaction [Doxorubicin results in increased expression of GPX1 mRNA] (PMID 28710503)
- SIRT6 gene mutant form promotes the reaction [Doxorubicin results in increased expression of GPX1 mRNA] (PMID 34713381)
- Carbon Monoxide inhibits the reaction [Doxorubicin results in decreased expression of GPX4 protein] (PMID 18037988)
- protosappanin A inhibits the reaction [Doxorubicin results in decreased expression of GPX4 mRNA] (PMID 38984448)
- protosappanin A inhibits the reaction [Doxorubicin results in decreased expression of GPX4 protein] (PMID 38984448)
- SIRT1 protein affects the reaction [Doxorubicin results in decreased expression of GPX4 protein] (PMID 37030624)
- GRK2 promotes the reaction [Doxorubicin results in decreased expression of HMOX1 protein] (PMID 39914624)
- GRK2 promotes the reaction [Doxorubicin results in decreased expression of NFE2L2 protein] (PMID 39914624)
- GRK2 promotes the reaction [Doxorubicin results in decreased expression of SOD2 protein] (PMID 39914624)
- GRK2 promotes the reaction [Doxorubicin results in increased secretion of NPPB protein] (PMID 39914624)
- Carbon Monoxide inhibits the reaction [Doxorubicin results in decreased phosphorylation of GSK3B protein] (PMID 18037988)
- NAD inhibits the reaction [Doxorubicin results in decreased activity of GSR protein] (PMID 24491677)
- GSTA4 protein results in decreased susceptibility to Doxorubicin (PMID 11488593, 8806773)
- [Doxorubicin co-treated with Dexrazoxane] results in increased expression of GSTK1 mRNA (PMID 26873546)
- [copper (N-2-hydroxyacetophenone)glycinate results in decreased expression of GSTM1 protein] which results in increased susceptibility to Doxorubicin (PMID 16289015)
- GSTM1 protein results in decreased susceptibility to Doxorubicin (PMID 16289015)
- [copper (N-2-hydroxyacetophenone)glycinate results in decreased expression of GSTP1 protein] which results in increased susceptibility to Doxorubicin (PMID 16289015)
- GSTP1 protein results in decreased susceptibility to Doxorubicin (PMID 16289015)
- indole-3-carbinol inhibits the reaction [Doxorubicin results in decreased expression of GSTP1 protein] (PMID 29775573)
- [[MT1 protein co-treated with MT2 protein] affects the susceptibility to Doxorubicin] which affects the expression of GSTT2 mRNA (PMID 21040762)
- [Doxorubicin co-treated with Folic Acid] results in increased expression of H2AC4 mRNA (PMID 28608983)
- Lovastatin inhibits the reaction [Doxorubicin results in increased expression of H2AX protein modified form] (PMID 28710503)
- Lovastatin inhibits the reaction [Doxorubicin results in increased phosphorylation of H2AX protein] (PMID 22712078)
- NSC 23766 inhibits the reaction [Doxorubicin results in increased expression of H2AX protein modified form] (PMID 28710503)
- TOP2B protein affects the reaction [Doxorubicin results in increased expression of H2AX protein] (PMID 17875725)
- [[MT1 protein co-treated with MT2 protein] affects the susceptibility to Doxorubicin] which affects the expression of H2-DMB1 mRNA (PMID 21040762)
- [[MT1 protein co-treated with MT2 protein] affects the susceptibility to Doxorubicin] which affects the expression of HADH mRNA (PMID 21040762)
- Nanotubes, Carbon inhibits the reaction [Doxorubicin results in decreased expression of HAX1 protein] (PMID 32068018)
- Niclosamide inhibits the reaction [Doxorubicin results in increased expression of HES1 mRNA] (PMID 28318631)
- Niclosamide inhibits the reaction [Doxorubicin results in increased expression of HEY1 mRNA] (PMID 28318631)
- Niclosamide inhibits the reaction [Doxorubicin results in increased expression of HEY2 mRNA] (PMID 28318631)
- HGF protein inhibits the reaction [Doxorubicin results in decreased expression of MET protein] (PMID 16109756, 18083897)
- HGF protein inhibits the reaction [Doxorubicin results in decreased expression of MYH6 protein] (PMID 16109756)
- HGF protein inhibits the reaction [Doxorubicin results in decreased phosphorylation of and results in decreased activity of MAPK1 protein] (PMID 18083897)
- HGF protein inhibits the reaction [Doxorubicin results in decreased phosphorylation of and results in decreased activity of MAPK3 protein] (PMID 18083897)
- HGF protein inhibits the reaction [Doxorubicin results in decreased phosphorylation of MAPK1 protein] (PMID 16109756)
- HGF protein inhibits the reaction [Doxorubicin results in decreased phosphorylation of MAPK3 protein] (PMID 16109756)
- [Doxorubicin co-treated with zinc chloride] results in decreased expression of HIF1A mRNA (PMID 19714248)
- [tricarbonyldichlororuthenium (II) dimer co-treated with Doxorubicin] results in increased expression of HIF1A mRNA (PMID 21443895)
- [Doxorubicin co-treated with zinc chloride] results in increased expression of HIPK2 mRNA (PMID 19714248)
- Niclosamide inhibits the reaction [Doxorubicin results in increased expression of HIPK2 mRNA] (PMID 28318631)
- Niclosamide inhibits the reaction [Doxorubicin results in increased expression of HIPK2 protein] (PMID 28318631)
- Caffeine promotes the reaction [Doxorubicin results in increased expression of HMGB1 protein] (PMID 36807623)
- Doxorubicin promotes the reaction [Caffeine results in increased expression of HMGB1 protein] (PMID 36807623)
- Nanotubes, Carbon promotes the reaction [Doxorubicin results in increased expression of HMGB1 protein] (PMID 32068018)
- [Doxorubicin co-treated with Dexrazoxane] results in increased expression of HMGCS2 mRNA (PMID 26873546)
- 3,3'-diindolylmethane inhibits the reaction [Doxorubicin results in decreased expression of HMOX1 protein] (PMID 38327044)
- Carbon Monoxide inhibits the reaction [Doxorubicin results in decreased expression of HMOX1 protein] (PMID 18037988)
- [Doxorubicin co-treated with Razoxane] results in increased expression of HMOX1 protein (PMID 12714334)
- Doxorubicin results in decreased expression of and results in decreased activity of HMOX1 protein (PMID 22763982)
- Genistein inhibits the reaction [Doxorubicin results in decreased expression of HMOX1 protein] (PMID 30734460)
- HSPB1 protein promotes the reaction [Doxorubicin results in increased expression of HMOX1 protein] (PMID 17481944)
- indole-3-carbinol inhibits the reaction [Doxorubicin results in decreased expression of HMOX1 protein] (PMID 29775573)
- Lovastatin inhibits the reaction [Doxorubicin results in increased expression of HMOX1 mRNA] (PMID 28710503)
- naringin inhibits the reaction [Doxorubicin results in decreased expression of HMOX1 protein] (PMID 36811345)
- NSC 23766 inhibits the reaction [Doxorubicin results in increased expression of HMOX1 mRNA] (PMID 28710503)
- Resveratrol inhibits the reaction [Doxorubicin results in decreased expression of and results in decreased activity of HMOX1 protein] (PMID 22763982)
- SIRT1 protein affects the reaction [Doxorubicin results in increased expression of HMOX1 protein] (PMID 37030624)
- tricarbonyldichlororuthenium (II) dimer inhibits the reaction [Doxorubicin results in decreased expression of HMOX1 mRNA] (PMID 21443895)
- zinc protoporphyrin inhibits the reaction [Resveratrol inhibits the reaction [Doxorubicin results in decreased expression of and results in decreased activity of HMOX1 protein]] (PMID 22763982)
- [Doxorubicin co-treated with Dexrazoxane] results in increased expression of HSD17B4 mRNA (PMID 26873546)
- [Doxorubicin co-treated with Dexrazoxane] results in decreased expression of HSD3B4 mRNA (PMID 26873546)
- HSF1 protein affects the reaction [Doxorubicin promotes the reaction [TRP53 protein binds to HSPB1 protein modified form]] (PMID 20363884)
- HSF1 protein affects the reaction [Doxorubicin results in increased expression of HSPB1 protein] (PMID 20363884)
- HSF1 protein affects the susceptibility to Doxorubicin (PMID 20363884)
- [[MT1 protein co-treated with MT2 protein] affects the susceptibility to Doxorubicin] which affects the expression of HSPA12A mRNA (PMID 21040762)
- Doxorubicin promotes the reaction [TRP53 protein binds to HSPB1 protein modified form] (PMID 20363884)
- Doxorubicin results in increased expression of and results in increased phosphorylation of HSPB1 protein (PMID 20363884)
- HSPB1 protein affects the reaction [Doxorubicin results in increased abundance of Reactive Oxygen Species] (PMID 17481944)
- HSPB6 protein results in decreased susceptibility to Doxorubicin (PMID 18948619)
- [Doxorubicin co-treated with Dexrazoxane] results in increased expression of IARS2 mRNA (PMID 26873546)
- Niclosamide inhibits the reaction [Doxorubicin results in increased expression of ICAM1 mRNA] (PMID 28318631)
- [Docetaxel co-treated with Doxorubicin] results in decreased expression of IDH2 protein (PMID 20457137)
- [Doxorubicin co-treated with Dexrazoxane] results in increased expression of IDH3A mRNA (PMID 26873546)
- sodium nitrate inhibits the reaction [Doxorubicin results in increased expression of IDH3A protein] (PMID 21251210)
- Doxorubicin inhibits the reaction [IFNG protein results in increased expression of PSMB8 mRNA] (PMID 27155237)
- Doxorubicin inhibits the reaction [IFNG protein results in increased expression of PSMB8 protein] (PMID 27155237)
- IFNG gene mutant form inhibits the reaction [TNF protein modified form results in increased susceptibility to Doxorubicin] (PMID 15466213)
- [IFNG protein co-treated with Doxorubicin] results in increased phosphorylation of STAT1 protein (PMID 27155237)
- [[MT1 protein co-treated with MT2 protein] affects the susceptibility to Doxorubicin] which affects the expression of IFNGR2 mRNA (PMID 21040762)
- [[MT1 protein co-treated with MT2 protein] affects the susceptibility to Doxorubicin] which affects the expression of IFT81 mRNA (PMID 21040762)
- IGF1 protein results in decreased susceptibility to Doxorubicin (PMID 9525472)
- [[MT1 protein co-treated with MT2 protein] affects the susceptibility to Doxorubicin] which affects the expression of IGFBP3 mRNA (PMID 21040762)
- [Doxorubicin co-treated with Cyclophosphamide] results in decreased expression of [IL12A protein binds to IL12B protein] (PMID 29228376)
- Dexrazoxane inhibits the reaction [Doxorubicin results in increased expression of IL18BP protein] (PMID 30517846)
- beta-lapachone inhibits the reaction [Doxorubicin results in increased expression of IL1B mRNA] (PMID 37867446)
- [Doxorubicin co-treated with Cyclophosphamide] results in decreased expression of IL1B protein (PMID 29228376)
- Doxorubicin results in increased expression of and results in increased secretion of IL1B protein (PMID 37257577)
- epalrestat analog inhibits the reaction [Doxorubicin results in increased expression of and results in increased secretion of IL1B protein] (PMID 37257577)
- epalrestat analog inhibits the reaction [Doxorubicin results in increased secretion of IL1B protein] (PMID 37257577)
- epalrestat inhibits the reaction [Doxorubicin results in increased secretion of IL1B protein] (PMID 37257577)
- IL1B protein promotes the reaction [[Doxorubicin co-treated with Nanotubes, Carbon] results in increased expression of NOS2 mRNA] (PMID 32068018)
- IL1B protein promotes the reaction [[Doxorubicin co-treated with Nanotubes, Carbon] results in increased expression of TNF protein] (PMID 32068018)
- Nanotubes, Carbon promotes the reaction [Doxorubicin results in increased expression of IL1B protein] (PMID 32068018)
- naringin inhibits the reaction [Doxorubicin results in increased expression of IL1B mRNA] (PMID 36811345)
- SIRT6 protein inhibits the reaction [Doxorubicin results in increased expression of IL1B mRNA] (PMID 38395252)
- tetrathiomolybdate inhibits the reaction [Doxorubicin results in increased expression of IL1B protein] (PMID 16242529)
- TLR2 gene mutant form inhibits the reaction [Doxorubicin results in increased expression of IL1B protein] (PMID 15505089)
- TNF protein promotes the reaction [[Doxorubicin co-treated with Nanotubes, Carbon] results in increased expression of IL1B protein] (PMID 32068018)
- [Vancomycin co-treated with Neomycin co-treated with Cilastatin, Imipenem Drug Combination] inhibits the reaction [Doxorubicin results in increased expression of IL1B protein] (PMID 32068018)
- [Vancomycin co-treated with Neomycin co-treated with Cilastatin, Imipenem Drug Combination] inhibits the reaction [Nanotubes, Carbon promotes the reaction [Doxorubicin results in increased expression of IL1B protein]] (PMID 32068018)
- tetrathiomolybdate inhibits the reaction [Doxorubicin results in increased expression of IL2 protein] (PMID 16242529)
- Doxorubicin affects the reaction [Harmaline results in decreased secretion of IL4 protein] (PMID 35963316)
- 3,3'-diindolylmethane inhibits the reaction [Doxorubicin results in increased expression of IL6 mRNA] (PMID 38327044)
- 3,3'-diindolylmethane inhibits the reaction [Doxorubicin results in increased expression of IL6 protein] (PMID 38327044)
- beta-lapachone inhibits the reaction [Doxorubicin results in increased expression of IL6 mRNA] (PMID 37867446)
- [Doxorubicin co-treated with Cyclophosphamide] results in decreased expression of IL6 protein (PMID 29228376)
- Doxorubicin promotes the reaction [thymoquinone results in decreased expression of IL6 protein] (PMID 34605108)
- Doxorubicin results in increased expression of and results in increased secretion of IL6 protein (PMID 37257577)
- epalrestat analog inhibits the reaction [Doxorubicin results in increased expression of and results in increased secretion of IL6 protein] (PMID 37257577)
- epalrestat analog inhibits the reaction [Doxorubicin results in increased secretion of IL6 protein] (PMID 37257577)
- epalrestat inhibits the reaction [Doxorubicin results in increased secretion of IL6 protein] (PMID 37257577)
- Exenatide inhibits the reaction [Doxorubicin results in increased expression of IL6 mRNA] (PMID 30885636)
- Genistein inhibits the reaction [Doxorubicin results in increased expression of IL6 protein] (PMID 30734460)
- indole-3-carbinol inhibits the reaction [Doxorubicin results in increased expression of IL6 protein] (PMID 29775573)
- Lovastatin inhibits the reaction [Doxorubicin results in increased expression of IL6 mRNA] (PMID 28710503)
- Meloxicam inhibits the reaction [Doxorubicin results in increased expression of IL6 protein] (PMID 24799355)
- naringin inhibits the reaction [Doxorubicin results in increased expression of IL6 mRNA] (PMID 36811345)
- Niclosamide inhibits the reaction [Doxorubicin results in increased expression of IL6 mRNA] (PMID 28318631)
- NSC 23766 inhibits the reaction [Doxorubicin results in increased expression of IL6 mRNA] (PMID 28710503)
- SIRT6 protein inhibits the reaction [Doxorubicin results in increased expression of IL6 mRNA] (PMID 38395252)
- TLR2 gene mutant form inhibits the reaction [Doxorubicin results in increased expression of IL6 protein] (PMID 15505089)
- Doxorubicin promotes the reaction [thymoquinone results in decreased expression of IL6R mRNA] (PMID 34605108)
- [Doxorubicin co-treated with Dexrazoxane] results in increased expression of IMMP2L mRNA (PMID 26873546)
- [Doxorubicin co-treated with Dexrazoxane] results in increased expression of IVD mRNA (PMID 26873546)
- Cycloheximide inhibits the reaction [Doxorubicin results in decreased expression of IVNS1ABP mRNA] (PMID 17016628)
- Doxorubicin results in decreased stability of and results in decreased expression of IVNS1ABP mRNA (PMID 17016628)
- IVNS1ABP gene mutant form results in increased susceptibility to Doxorubicin (PMID 15485691)
- IVNS1ABP results in decreased susceptibility to Doxorubicin (PMID 16952015)
- Doxorubicin promotes the reaction [thymoquinone results in decreased phosphorylation of JAK2 protein] (PMID 34605108)
- thymoquinone inhibits the reaction [Doxorubicin results in increased phosphorylation of JAK2 protein] (PMID 34605108)
- Lovastatin inhibits the reaction [Doxorubicin results in increased expression of JUN mRNA] (PMID 22712078)
- METTL14 protein promotes the reaction [Doxorubicin results in increased expression of KCNQ1 protein] (PMID 34648132)
- Doxorubicin promotes the reaction [Harmaline results in decreased expression of KDR mRNA] (PMID 35963316)
- indole-3-carbinol inhibits the reaction [Doxorubicin results in increased expression of KEAP1 protein] (PMID 29775573)
- naringin inhibits the reaction [Doxorubicin results in decreased expression of KEAP1 protein] (PMID 36811345)
- [Doxorubicin co-treated with Dexrazoxane] results in increased expression of KIF1B mRNA (PMID 26873546)
- [[MT1 protein co-treated with MT2 protein] affects the susceptibility to Doxorubicin] which affects the expression of LAMC2 mRNA (PMID 21040762)
- corosolic acid inhibits the reaction [Doxorubicin results in decreased expression of LAMP2 protein] (PMID 34296331)
- Folic Acid inhibits the reaction [Doxorubicin results in increased expression of LCN2 mRNA] (PMID 28608983)
- [[MT1 protein co-treated with MT2 protein] affects the susceptibility to Doxorubicin] which affects the expression of LCN2 mRNA (PMID 21040762)
- 3,3'-diindolylmethane inhibits the reaction [Doxorubicin results in increased activity of LDHA protein] (PMID 38327044)
- Carnitine inhibits the reaction [Doxorubicin results in increased activity of LDHA protein] (PMID 37453608)
- [Docetaxel co-treated with Doxorubicin] results in decreased expression of LDHA protein (PMID 20457137)
- Doxorubicin results in increased expression of and results in increased activity of LDHA protein (PMID 37453608)
- epalrestat analog inhibits the reaction [Doxorubicin results in increased secretion of LDHA protein] (PMID 37257577)
- epalrestat inhibits the reaction [Doxorubicin results in increased secretion of LDHA protein] (PMID 37257577)
- Metformin inhibits the reaction [Doxorubicin results in increased activity of LDHA protein] (PMID 37453608)
- Metformin inhibits the reaction [Doxorubicin results in increased expression of LDHA protein] (PMID 37453608)
- Metformin inhibits the reaction [Doxorubicin results in increased secretion of LDHA protein] (PMID 38364893)
- Methimazole affects the reaction [Doxorubicin results in increased activity of LDHA protein] (PMID 19577608)
- [[MT1 protein co-treated with MT2 protein] affects the susceptibility to Doxorubicin] which affects the expression of LOX mRNA (PMID 21040762)
- MAF1 protein affects the susceptibility to Doxorubicin (PMID 31645432)
- Doxorubicin promotes the reaction [MALT1 protein binds to NFE2L2 protein] (PMID 39089415)
- Micafungin inhibits the reaction [Doxorubicin promotes the reaction [MALT1 protein binds to NFE2L2 protein]] (PMID 39089415)
- Micafungin inhibits the reaction [Doxorubicin results in increased expression of MALT1 protein] (PMID 39089415)
- [Doxorubicin co-treated with Dexrazoxane] results in increased expression of MAOB mRNA (PMID 26873546)
- SC-66 compound inhibits the reaction [SIRT4 protein inhibits the reaction [Doxorubicin results in increased lipidation of MAP1LC3B protein]] (PMID 35134463)
- Sirolimus inhibits the reaction [SIRT4 protein inhibits the reaction [Doxorubicin results in increased lipidation of MAP1LC3B protein]] (PMID 35134463)
- SIRT4 protein inhibits the reaction [Doxorubicin results in increased lipidation of MAP1LC3B protein] (PMID 35134463)
- PSMB10 protein inhibits the reaction [Doxorubicin results in increased expression of MAP3K5 protein] (PMID 25896364)
- PSMB8 protein inhibits the reaction [Doxorubicin results in increased expression of MAP3K5 protein] (PMID 25896364)
- PSMB9 protein inhibits the reaction [Doxorubicin results in increased expression of MAP3K5 protein] (PMID 25896364)
- [[MT1 protein co-treated with MT2 protein] affects the susceptibility to Doxorubicin] which affects the expression of MAP3K6 mRNA (PMID 21040762)
- Doxorubicin promotes the reaction [AZD 6244 results in decreased phosphorylation of and results in decreased activity of MAPK1 protein] (PMID 17876044)
- Doxorubicin results in decreased phosphorylation of and results in decreased activity of MAPK1 protein (PMID 16449733, 17334414, 18083897)
- Genistein inhibits the reaction [Doxorubicin results in increased phosphorylation of MAPK1 protein] (PMID 30734460)
- NRG1 protein affects the reaction [Doxorubicin affects the phosphorylation of MAPK1 protein] (PMID 15833803)
- pifithrin promotes the reaction [Doxorubicin results in increased phosphorylation of MAPK1 protein] (PMID 12884365)
- Doxorubicin promotes the reaction [AZD 6244 results in decreased phosphorylation of and results in decreased activity of MAPK3 protein] (PMID 17876044)
- Doxorubicin results in decreased phosphorylation of and results in decreased activity of MAPK3 protein (PMID 16449733, 17334414, 18083897)
- Genistein inhibits the reaction [Doxorubicin results in increased phosphorylation of MAPK3 protein] (PMID 30734460)
- NRG1 protein affects the reaction [Doxorubicin affects the phosphorylation of MAPK3 protein] (PMID 15833803)
- pifithrin promotes the reaction [Doxorubicin results in increased phosphorylation of MAPK3 protein] (PMID 12884365)
- [[MT1 protein co-treated with MT2 protein] affects the susceptibility to Doxorubicin] which affects the expression of MASP1 mRNA (PMID 21040762)
- [Doxorubicin co-treated with MT2A protein] results in decreased expression of MB protein (PMID 16144979)
- sodium nitrate inhibits the reaction [Doxorubicin results in increased expression of MB protein] (PMID 21251210)
- [Doxorubicin co-treated with Dexrazoxane] results in increased expression of MCCC2 mRNA (PMID 26873546)
- pifithrin inhibits the reaction [Doxorubicin results in increased expression of MDM2 mRNA] (PMID 14766674)
- METTL14 protein promotes the reaction [Doxorubicin results in decreased expression of MIR7-1 mRNA] (PMID 34648132)
- METTL14 protein promotes the reaction [Doxorubicin results in increased abundance of 4-hydroxy-2-nonenal] (PMID 34648132)
- METTL14 protein promotes the reaction [Doxorubicin results in increased abundance of Malondialdehyde] (PMID 34648132)
- METTL14 protein promotes the reaction [Doxorubicin results in increased expression of TFRC protein] (PMID 34648132)
- [[MT1 protein co-treated with MT2 protein] affects the susceptibility to Doxorubicin] which affects the expression of MFF mRNA (PMID 21040762)
- [Resveratrol co-treated with Doxorubicin] results in increased expression of MFN1 protein (PMID 23695218)
- Lovastatin inhibits the reaction [Doxorubicin results in increased expression of MFN2 mRNA] (PMID 28710503)
- NSC 23766 inhibits the reaction [Doxorubicin results in increased expression of MFN2 mRNA] (PMID 28710503)
- [Resveratrol co-treated with Doxorubicin] results in increased expression of MFN2 protein (PMID 23695218)
- [Doxorubicin co-treated with Folic Acid] results in increased expression of MIRLET7F-1 mRNA (PMID 28608983)
- GSK2795039 inhibits the reaction [Doxorubicin results in increased phosphorylation of MLKL protein] (PMID 36764612)
- MMP13 gene mutant form results in decreased susceptibility to Doxorubicin (PMID 20407279)
- 5,10,15,20-tetrakis(N-methyl-4'-pyridyl)porphyrinato-iron(III) inhibits the reaction [Doxorubicin results in increased expression of MMP2 mRNA] (PMID 19286953)
- Lovastatin inhibits the reaction [Doxorubicin results in increased expression of MMP3 mRNA] (PMID 28710503)
- NSC 23766 inhibits the reaction [Doxorubicin results in increased expression of MMP3 mRNA] (PMID 28710503)
- Niclosamide inhibits the reaction [Doxorubicin results in increased expression of MMP7 mRNA] (PMID 28318631)
- Doxorubicin inhibits the reaction [Quercetin results in decreased activity of MMP9 protein] (PMID 14593496)
